Working model proposing how TFAP2C functions downstream of the Hippo signaling pathway to regulate Cdx2 expression in the outside polar cells
A tale of two cell-fates: role of the Hippo signaling pathway and transcription factors in early lineage formation in mouse preimplantation embryos. Challis Karasek, et al. Mol Hum Reprod. 2020 Sep;26(9):653-664. PMC7473788, F5

Working model proposing how TFAP2C functions downstream of the Hippo signaling pathway to regulate Cdx2 expression in the outside polar cells. (A) Proximity ligation assay (PLA) in blastocysts demonstrating nuclear interactions between TFAP2C and YAP1. Embryos (n = 3 biological replicates, 5/embryos/group/replicate). Red fluorescence dots (white arrow heads) indicate interactions between TCFAP2C and YAP1 in the outside cells. (B) During the morula to blastocyst transition, Hippo signaling is position dependent. During this period, TFAP2C is enriched in the polar outside cells and downregulated in the inside apolar cells. In the polar outside cells, AMOT is sequestered at the apical domain by F-actin preventing it from activating LATS1/2. Consequently, YAP can enter the nucleus and activates Cdx2 expression via TEAD4 and TFAP2C. Sox2 is repressed via YAP1 and TEAD4. In the apolar inside cells, AMOT becomes phosphorylated and is associated with adherens junctions. There it forms a complex with NF2 and LATS1/2. Activated LATS1/2 subsequently phosphorylates YAP1 causing it to be degraded in the cytoplasm. As a result, Cdx2 is repressed and Sox2 is expressed allowing ICM lineage development.

Text mining of the figure suggests these Homo sapiens genes: AMOT, LATS1, LATS2, NF2, YAP1, TFAP2C, CDX2, SOX2, TEAD4
